macrophage module (process level)
AsthmaMap. Organism: Homo sapiens.

Influences (the arrows give direction, not sign):
1. IL4 [Macrophage:extracellular] -> IL2RG;IL4R [Macrophage:extracellular]
2. IL4 [Macrophage:extracellular] -> IL2RG;IL4R [Macrophage:membrane]
3. IL2RG;IL4R [Macrophage:extracellular] -> JAK1 [Macrophage:cytosol]
4. IL2RG;IL4R [Macrophage:extracellular] -> IRS1 [Macrophage:cytosol]
5. IL2RG;IL4R [Macrophage:extracellular] -> JAK3 [Macrophage:cytosol]
6. IL2RG;IL4R [Macrophage:extracellular] -> SHC1 [Macrophage:cytosol]
7. IL2RG;IL4R [Macrophage:extracellular] -> IRS2 [Macrophage:cytosol]
8. JAK1 [Macrophage:cytosol] -> STAT6 [Macrophage:nucleus]
9. JAK1 [Macrophage:cytosol] -> IRS2 [Macrophage:cytosol]
10. JAK1 [Macrophage:cytosol] -> IRS1 [Macrophage:cytosol]
11. JAK1 [Macrophage:cytosol] -> INPP5D [Macrophage:cytosol]
12. STAT6 [Macrophage:nucleus] -> SOCS1 [Macrophage:cytosol]
13. STAT6 [Macrophage:nucleus] -> FCER2 [Macrophage:cytosol]
14. STAT6 [Macrophage:nucleus] -> IGHG4 [Macrophage:cytosol]
15. STAT6 [Macrophage:nucleus] -> IGHE [Macrophage:cytosol]
16. STAT6 [Macrophage:nucleus] -> IGHG1 [Macrophage:cytosol]
17. STAT6 [Macrophage:nucleus] -> CCL11 [Macrophage:cytosol]
18. STAT6 [Macrophage:nucleus] -> IL2RG;IL4R [Macrophage:membrane]
19. STAT6 [Macrophage:nucleus] -> GATA3 [Macrophage:nucleus]
20. SOCS1 [Macrophage:cytosol] -> JAK1 [Macrophage:cytosol]
21. IL2RG;IL4R [Macrophage:membrane] -> FES [Macrophage:cytosol]
22. IL2RG;IL4R [Macrophage:membrane] -> JAK3 [Macrophage:cytosol]
23. IL2RG;IL4R [Macrophage:membrane] -> SHC1 [Macrophage:cytosol]
24. IL2RG;IL4R [Macrophage:membrane] -> JAK1 [Macrophage:cytosol]
25. FES [Macrophage:cytosol] -> PIK3R2;PIK3R1; PIK3R3 [Macrophage:cytosol]
26. PIK3R2;PIK3R1; PIK3R3 [Macrophage:cytosol] -> PRKCD [Macrophage:cytosol]
27. PIK3R2;PIK3R1; PIK3R3 [Macrophage:cytosol] -> PIK3CA;PIK3CB; PIK3CD [Macrophage:cytosol]
28. PRKCD [Macrophage:cytosol] -> TRAF2 [Macrophage:cytosol]
29. TRAF2 [Macrophage:cytosol] -> SPHK1 [Macrophage:cytosol]
30. TRAF2 [Macrophage:cytosol] -> MAP4K2 [Macrophage:cytosol]
31. TRAF2 [Macrophage:cytosol] -> TRAF1 [Macrophage:cytosol]
32. TRAF2 [Macrophage:cytosol] -> TRAF3 [Macrophage:cytosol]
33. TRAF2 [Macrophage:cytosol] -> MAP3K5 [Macrophage:cytosol]
34. TRAF2 [Macrophage:cytosol] -> UBB;UBC [Macrophage:cytosol]
35. TRAF2 [Macrophage:cytosol] -> CHUK;IKBKB [Macrophage:cytosol]
36. TRAF2 [Macrophage:cytosol] -> BIRC3 [Macrophage:cytosol]
37. TRAF2 [Macrophage:cytosol] -> MAPK1;MAPK3 [Macrophage:cytosol]
38. TRAF2 [Macrophage:cytosol] -> BIRC2 [Macrophage:cytosol]
39. TRAF2 [Macrophage:cytosol] -> TBK1 [Macrophage:cytosol]
40. TRAF2 [Macrophage:cytosol] -> MAP3K7 [Macrophage:cytosol]
41. TRAF2 [Macrophage:cytosol] -> TNFRSF1B [Macrophage:membrane]
42. TRAF2 [Macrophage:cytosol] -> SMURF2 [Macrophage:cytosol]
43. TRAF2 [Macrophage:cytosol] -> MAP3K14 [Macrophage:nucleus]
44. TRAF2 [Macrophage:cytosol] -> RIPK1 [Macrophage:cytosol]
45. TRAF2 [Macrophage:cytosol] -> MAP3K14 [Macrophage:cytosol]
46. TRAF2 [Macrophage:cytosol] -> MAP3K1 [Macrophage:cytosol]
47. TRAF2 [Macrophage:cytosol] -> MAPK14;MAPK11; MAPK13;MAPK12 [Macrophage:cytosol]
48. SPHK1 [Macrophage:cytosol] -> (2S,3R,4E)-Sphingosine 1-phosphate [Macrophage:cytosol]
49. (2S,3R,4E)-Sphingosine 1-phosphate [Macrophage:cytosol] -> TRAF2 [Macrophage:cytosol]
50. MAP4K2 [Macrophage:cytosol] -> MAP3K1 [Macrophage:cytosol]
51. MAP3K1 [Macrophage:cytosol] -> MAP2K4 [Macrophage:cytosol]
52. MAP3K1 [Macrophage:cytosol] -> MAP2K7 [Macrophage:cytosol]
53. MAP2K4 [Macrophage:cytosol] -> MAPK14;MAPK11; MAPK13;MAPK12 [Macrophage:cytosol]
54. MAP2K4 [Macrophage:cytosol] -> MAPK10;MAPK8; MAPK9 [Macrophage:cytosol]
55. MAPK14;MAPK11; MAPK13;MAPK12 [Macrophage:cytosol] -> RPS6KA5 [Macrophage:nucleus]
56. MAPK14;MAPK11; MAPK13;MAPK12 [Macrophage:cytosol] -> ATF2 [Macrophage:cytosol]
57. RPS6KA5 [Macrophage:nucleus] -> EP300 [Macrophage:nucleus]
58. RPS6KA5 [Macrophage:nucleus] -> CREBBP [Macrophage:nucleus]
59. RPS6KA5 [Macrophage:nucleus] -> RELA;REL;NFKB1; RELB;NFKB2 [Macrophage:nucleus]
60. EP300 [Macrophage:nucleus] -> H3F3A;H3F3B; HIST3H3 [Macrophage:nucleus]
61. EP300 [Macrophage:nucleus] -> RELA;REL;NFKB1; RELB;NFKB2 [Macrophage:nucleus]
62. RELA;REL;NFKB1; RELB;NFKB2 [Macrophage:nucleus] -> FCER2 [Macrophage:cytosol]
63. RELA;REL;NFKB1; RELB;NFKB2 [Macrophage:nucleus] -> IGHG1 [Macrophage:cytosol]
64. RELA;REL;NFKB1; RELB;NFKB2 [Macrophage:nucleus] -> XIAP [Macrophage:cytosol]
65. RELA;REL;NFKB1; RELB;NFKB2 [Macrophage:nucleus] -> BIRC3 [Macrophage:cytosol]
66. RELA;REL;NFKB1; RELB;NFKB2 [Macrophage:nucleus] -> Cell growth [Macrophage:cytosol]
67. RELA;REL;NFKB1; RELB;NFKB2 [Macrophage:nucleus] -> TNF [Macrophage:extracellular]
68. RELA;REL;NFKB1; RELB;NFKB2 [Macrophage:nucleus] -> BIRC2 [Macrophage:cytosol]
69. RELA;REL;NFKB1; RELB;NFKB2 [Macrophage:nucleus] -> BCL2 [Macrophage:mitochondria]
70. RELA;REL;NFKB1; RELB;NFKB2 [Macrophage:nucleus] -> Cell survival [Macrophage:cytosol]
71. RELA;REL;NFKB1; RELB;NFKB2 [Macrophage:nucleus] -> CREBBP [Macrophage:nucleus]
72. RELA;REL;NFKB1; RELB;NFKB2 [Macrophage:nucleus] -> IGHE [Macrophage:cytosol]
73. RELA;REL;NFKB1; RELB;NFKB2 [Macrophage:nucleus] -> GATA3 [Macrophage:nucleus]
74. RELA;REL;NFKB1; RELB;NFKB2 [Macrophage:nucleus] -> Gene expression [Macrophage:nucleus]
75. RELA;REL;NFKB1; RELB;NFKB2 [Macrophage:nucleus] -> CCL11 [Macrophage:cytosol]
76. XIAP [Macrophage:cytosol] -> CASP9 [Macrophage:cytosol]
77. CASP9 [Macrophage:cytosol] -> CASP7 [Macrophage:cytosol]
78. CASP9 [Macrophage:cytosol] -> CASP3 [Macrophage:nucleus]
79. CASP7 [Macrophage:cytosol] -> CASP6 [Macrophage:cytosol]
80. CASP6 [Macrophage:cytosol] -> Caspase cascade [Macrophage:nucleus]
81. Caspase cascade [Macrophage:nucleus] -> Cell death [Macrophage:nucleus]
82. CASP3 [Macrophage:nucleus] -> CASP7 [Macrophage:cytosol]
83. CASP3 [Macrophage:nucleus] -> Caspase cascade [Macrophage:nucleus]
84. BIRC3 [Macrophage:cytosol] -> SHARPIN;RNF31; RBCK1 [Macrophage:cytosol]
85. BIRC3 [Macrophage:cytosol] -> UBB;UBC [Macrophage:cytosol]
86. BIRC3 [Macrophage:cytosol] -> RIPK1 [Macrophage:cytosol]
87. BIRC3 [Macrophage:cytosol] -> TRAF3 [Macrophage:cytosol]
88. SHARPIN;RNF31; RBCK1 [Macrophage:cytosol] -> IKBKG [Macrophage:cytosol]
89. SHARPIN;RNF31; RBCK1 [Macrophage:cytosol] -> UBB;UBC [Macrophage:cytosol]
90. IKBKG [Macrophage:cytosol] -> CHUK;IKBKB [Macrophage:cytosol]
91. CHUK;IKBKB [Macrophage:cytosol] -> RELA;NFKB1 [Macrophage:cytosol]
92. CHUK;IKBKB [Macrophage:cytosol] -> NFKBIA [Macrophage:cytosol]
93. CHUK;IKBKB [Macrophage:cytosol] -> NFKBIA;NFKBIB; NFKBIE [Macrophage:nucleus]
94. CHUK;IKBKB [Macrophage:cytosol] -> RELA;REL;NFKB1; RELB;NFKB2 [Macrophage:nucleus]
95. CHUK;IKBKB [Macrophage:cytosol] -> NFKB2 [Macrophage:cytosol]
96. NFKBIA [Macrophage:cytosol] -> RELA;REL;NFKB1; RELB;NFKB2 [Macrophage:nucleus]
97. NFKBIA [Macrophage:cytosol] -> PRKACA [Macrophage:cytosol]
98. PRKACA [Macrophage:cytosol] -> RELA;REL;NFKB1; RELB;NFKB2 [Macrophage:nucleus]
99. NFKBIA;NFKBIB; NFKBIE [Macrophage:nucleus] -> RELA;REL;NFKB1; RELB;NFKB2 [Macrophage:nucleus]
100. NFKBIA;NFKBIB; NFKBIE [Macrophage:nucleus] -> RELA;NFKB1 [Macrophage:cytosol]
101. NFKB2 [Macrophage:cytosol] -> Regulation of apoptosis [Macrophage:cytosol]
102. NFKB2 [Macrophage:cytosol] -> Inflammatory response [Macrophage:cytosol]
103. NFKB2 [Macrophage:cytosol] -> Immune response [Macrophage:cytosol]
104. UBB;UBC [Macrophage:cytosol] -> RIPK1 [Macrophage:cytosol]
105. UBB;UBC [Macrophage:cytosol] -> NFKBIA [Macrophage:cytosol]
106. UBB;UBC [Macrophage:cytosol] -> IKBKG [Macrophage:cytosol]
107. UBB;UBC [Macrophage:cytosol] -> MAP3K7 [Macrophage:cytosol]
108. UBB;UBC [Macrophage:cytosol] -> BIRC3 [Macrophage:cytosol]
109. UBB;UBC [Macrophage:cytosol] -> TRAF2 [Macrophage:cytosol]
110. UBB;UBC [Macrophage:cytosol] -> RELA;REL;NFKB1; RELB;NFKB2 [Macrophage:nucleus]
111. UBB;UBC [Macrophage:cytosol] -> BIRC2 [Macrophage:cytosol]
112. RIPK1 [Macrophage:cytosol] -> SQSTM1 [Macrophage:cytosol]
113. RIPK1 [Macrophage:cytosol] -> TAB2 [Macrophage:cytosol]
114. RIPK1 [Macrophage:cytosol] -> MAP3K3 [Macrophage:cytosol]
115. RIPK1 [Macrophage:cytosol] -> CRADD [Macrophage:cytosol]
116. RIPK1 [Macrophage:cytosol] -> IKBKG [Macrophage:cytosol]
117. SQSTM1 [Macrophage:cytosol] -> PRKCZ [Macrophage:nucleus]
118. SQSTM1 [Macrophage:cytosol] -> PRKCI [Macrophage:cytosol]
119. PRKCZ [Macrophage:nucleus] -> CHUK;IKBKB [Macrophage:cytosol]
120. PRKCZ [Macrophage:nucleus] -> RELA;REL;NFKB1; RELB;NFKB2 [Macrophage:nucleus]
121. PRKCZ [Macrophage:nucleus] -> TRAF2 [Macrophage:cytosol]
122. PRKCI [Macrophage:cytosol] -> CHUK;IKBKB [Macrophage:cytosol]
123. TAB2 [Macrophage:cytosol] -> TAB1 [Macrophage:cytosol]
124. TAB2 [Macrophage:cytosol] -> MAP3K7 [Macrophage:cytosol]
125. TAB1 [Macrophage:cytosol] -> MAP3K7 [Macrophage:cytosol]
126. MAP3K7 [Macrophage:cytosol] -> CHUK;IKBKB [Macrophage:cytosol]
127. MAP3K3 [Macrophage:cytosol] -> CHUK;IKBKB [Macrophage:cytosol]
128. CRADD [Macrophage:cytosol] -> CASP2 [Macrophage:cytosol]
129. CASP2 [Macrophage:cytosol] -> CASP8 [Macrophage:cytosol]
130. CASP2 [Macrophage:cytosol] -> CASP9 [Macrophage:cytosol]
131. CASP8 [Macrophage:cytosol] -> CASP10 [Macrophage:cytosol]
132. CASP8 [Macrophage:cytosol] -> BID [Macrophage:cytosol]
133. CASP10 [Macrophage:cytosol] -> CASP8 [Macrophage:cytosol]
134. CASP10 [Macrophage:cytosol] -> BID [Macrophage:cytosol]
135. BID [Macrophage:cytosol] -> BAX [Macrophage:mitochondria]
136. BID [Macrophage:cytosol] -> DIABLO [Macrophage:cytosol]
137. BAX [Macrophage:mitochondria] -> DIABLO [Macrophage:cytosol]
138. BAX [Macrophage:mitochondria] -> HTRA2 [Macrophage:cytosol]
139. BAX [Macrophage:mitochondria] -> CYCS [Macrophage:cytosol]
140. DIABLO [Macrophage:cytosol] -> BIRC3 [Macrophage:cytosol]
141. DIABLO [Macrophage:cytosol] -> XIAP [Macrophage:cytosol]
142. DIABLO [Macrophage:cytosol] -> BIRC2 [Macrophage:cytosol]
143. BIRC2 [Macrophage:cytosol] -> TRAF2 [Macrophage:cytosol]
144. BIRC2 [Macrophage:cytosol] -> CASP7 [Macrophage:cytosol]
145. BIRC2 [Macrophage:cytosol] -> UBB;UBC [Macrophage:cytosol]
146. BIRC2 [Macrophage:cytosol] -> SHARPIN;RNF31; RBCK1 [Macrophage:cytosol]
147. BIRC2 [Macrophage:cytosol] -> IKBKG [Macrophage:cytosol]
148. BIRC2 [Macrophage:cytosol] -> CASP3 [Macrophage:nucleus]
149. BIRC2 [Macrophage:cytosol] -> RIPK1 [Macrophage:cytosol]
150. BIRC2 [Macrophage:cytosol] -> TRAF3 [Macrophage:cytosol]
151. TRAF3 [Macrophage:cytosol] -> MAP3K14 [Macrophage:cytosol]
152. MAP3K14 [Macrophage:cytosol] -> NFKB2 [Macrophage:cytosol]
153. MAP3K14 [Macrophage:cytosol] -> CHUK;IKBKB [Macrophage:cytosol]
154. HTRA2 [Macrophage:cytosol] -> BIRC2 [Macrophage:cytosol]
155. CYCS [Macrophage:cytosol] -> APAF1 [Macrophage:cytosol]
156. APAF1 [Macrophage:cytosol] -> CASP9 [Macrophage:cytosol]
157. TNF [Macrophage:extracellular] -> RELA;REL;NFKB1; RELB;NFKB2 [Macrophage:nucleus]
158. TNF [Macrophage:extracellular] -> TNFRSF1B [Macrophage:membrane]
159. TNF [Macrophage:extracellular] -> PIN1 [Macrophage:cytosol]
160. TNF [Macrophage:extracellular] -> PIM1 [Macrophage:cytosol]
161. TNF [Macrophage:extracellular] -> MAPK14;MAPK11; MAPK13;MAPK12 [Macrophage:cytosol]
162. TNF [Macrophage:extracellular] -> MAPK1;MAPK3 [Macrophage:cytosol]
163. TNF [Macrophage:extracellular] -> RELA;NFKB1 [Macrophage:cytosol]
164. TNF [Macrophage:extracellular] -> TNFRSF1A [Macrophage:membrane]
165. TNFRSF1B [Macrophage:membrane] -> TRAF2 [Macrophage:cytosol]
166. TNFRSF1B [Macrophage:membrane] -> DAB2IP [Macrophage:cytosol]
167. TNFRSF1B [Macrophage:membrane] -> PIK3R2;PIK3R1; PIK3R3 [Macrophage:cytosol]
168. TNFRSF1B [Macrophage:membrane] -> BMX [Macrophage:cytosol]
169. DAB2IP [Macrophage:cytosol] -> TRAF2 [Macrophage:cytosol]
170. DAB2IP [Macrophage:cytosol] -> MAP3K5 [Macrophage:cytosol]
171. MAP3K5 [Macrophage:cytosol] -> MAP2K4 [Macrophage:cytosol]
172. BMX [Macrophage:cytosol] -> KDR [Macrophage:membrane]
173. BMX [Macrophage:cytosol] -> PIK3R2;PIK3R1; PIK3R3 [Macrophage:cytosol]
174. KDR [Macrophage:membrane] -> BMX [Macrophage:cytosol]
175. PIN1 [Macrophage:cytosol] -> RELA;REL;NFKB1; RELB;NFKB2 [Macrophage:nucleus]
176. PIM1 [Macrophage:cytosol] -> RELA;REL;NFKB1; RELB;NFKB2 [Macrophage:nucleus]
177. MAPK1;MAPK3 [Macrophage:cytosol] -> RPS6KA5 [Macrophage:nucleus]
178. MAPK1;MAPK3 [Macrophage:cytosol] -> ELK1 [Macrophage:nucleus]
179. MAPK1;MAPK3 [Macrophage:cytosol] -> ATF2 [Macrophage:cytosol]
180. MAPK1;MAPK3 [Macrophage:cytosol] -> RPS6KA1 [Macrophage:cytosol]
181. ATF2 [Macrophage:cytosol] -> Inflammatory response [Macrophage:cytosol]
182. ATF2 [Macrophage:cytosol] -> Cell proliferation [Macrophage:cytosol]
183. ATF2 [Macrophage:cytosol] -> Regulation of apoptosis [Macrophage:cytosol]
184. RPS6KA1 [Macrophage:cytosol] -> NFKBIB [Macrophage:cytosol]
185. RPS6KA1 [Macrophage:cytosol] -> NFKBIA [Macrophage:cytosol]
186. NFKBIB [Macrophage:cytosol] -> RELA;REL;NFKB1; RELB;NFKB2 [Macrophage:nucleus]
187. TNFRSF1A [Macrophage:membrane] -> SRC [Macrophage:cytosol]
188. TNFRSF1A [Macrophage:membrane] -> PTMs(ubiquitinaition and phosphorylation) in TNF-alpha-induced NF-kB signaling [Macrophage:cytosol]
189. TNFRSF1A [Macrophage:membrane] -> RIPK1 [Macrophage:cytosol]
190. TNFRSF1A [Macrophage:membrane] -> TRADD [Macrophage:cytosol]
191. TNFRSF1A [Macrophage:membrane] -> TNF-alpha-induced Caspase-8 signaling [Macrophage:cytosol]
192. TNFRSF1A [Macrophage:membrane] -> PLCG2 [Macrophage:cytosol]
193. TNFRSF1A [Macrophage:membrane] -> CSNK1A1 [Macrophage:cytosol]
194. TNFRSF1A [Macrophage:membrane] -> PRKCE [Macrophage:cytosol]
195. TNFRSF1A [Macrophage:membrane] -> PRKCD [Macrophage:cytosol]
196. SRC [Macrophage:cytosol] -> DGKA [Macrophage:cytosol]
197. SRC [Macrophage:cytosol] -> PIK3R2;PIK3R1; PIK3R3 [Macrophage:cytosol]
198. SRC [Macrophage:cytosol] -> NFKBIA [Macrophage:cytosol]
199. SRC [Macrophage:cytosol] -> CHUK;IKBKB [Macrophage:cytosol]
200. DGKA [Macrophage:cytosol] -> PRKCZ [Macrophage:nucleus]
201. DGKA [Macrophage:cytosol] -> Phosphatidic acid [Macrophage:cytosol]
202. Phosphatidic acid [Macrophage:cytosol] -> PRKCZ [Macrophage:nucleus]
203. TRADD [Macrophage:cytosol] -> RIPK1 [Macrophage:cytosol]
204. TRADD [Macrophage:cytosol] -> TRAF2 [Macrophage:cytosol]
205. TRADD [Macrophage:cytosol] -> FADD [Macrophage:cytosol]
206. FADD [Macrophage:cytosol] -> CASP8 [Macrophage:cytosol]
207. FADD [Macrophage:cytosol] -> CASP10 [Macrophage:cytosol]
208. FADD [Macrophage:cytosol] -> Ceramides signaling pathway [Macrophage:cytosol]
209. PLCG2 [Macrophage:cytosol] -> IP3 [Macrophage:cytosol]
210. PLCG2 [Macrophage:cytosol] -> 1,2-Diacyglycerol [Macrophage:cytosol]
211. IP3 [Macrophage:cytosol] -> ITPR1;ITPR2; ITPR3 [Macrophage:endoplasmic reticulum]
212. ITPR1;ITPR2; ITPR3 [Macrophage:endoplasmic reticulum] -> Ca('2+) [Macrophage:cytosol]
213. Ca('2+) [Macrophage:cytosol] -> PRKCA [Macrophage:cytosol]
214. Ca('2+) [Macrophage:cytosol] -> DGKA [Macrophage:cytosol]
215. 1,2-Diacyglycerol [Macrophage:cytosol] -> PRKCD [Macrophage:cytosol]
216. 1,2-Diacyglycerol [Macrophage:cytosol] -> PRKCE [Macrophage:cytosol]
217. 1,2-Diacyglycerol [Macrophage:cytosol] -> PRKCA [Macrophage:cytosol]
218. 1,2-Diacyglycerol [Macrophage:cytosol] -> Phosphatidic acid [Macrophage:cytosol]
219. PRKCE [Macrophage:cytosol] -> TBK1 [Macrophage:cytosol]
220. PRKCE [Macrophage:cytosol] -> TRAF2 [Macrophage:cytosol]
221. TBK1 [Macrophage:cytosol] -> NFKBIA [Macrophage:cytosol]
222. TBK1 [Macrophage:cytosol] -> CHUK;IKBKB [Macrophage:cytosol]
223. TBK1 [Macrophage:cytosol] -> RELA;REL;NFKB1; RELB;NFKB2 [Macrophage:nucleus]
224. CSNK1A1 [Macrophage:cytosol] -> RIPK1 [Macrophage:cytosol]
225. BCL2 [Macrophage:mitochondria] -> BAX [Macrophage:mitochondria]
226. BCL2 [Macrophage:mitochondria] -> Regulation of Apoptosis by Mithochondrial Proteins [Macrophage:cytosol]
227. BCL2 [Macrophage:mitochondria] -> Apoptosis [Macrophage:cytosol]
228. Regulation of Apoptosis by Mithochondrial Proteins [Macrophage:cytosol] -> Anti-Apoptosis [Macrophage:cytosol]
229. CREBBP [Macrophage:nucleus] -> H3F3A;H3F3B; HIST3H3 [Macrophage:nucleus]
230. CREBBP [Macrophage:nucleus] -> EP300 [Macrophage:nucleus]
231. MAPK10;MAPK8; MAPK9 [Macrophage:cytosol] -> JUN [Macrophage:nucleus]
232. MAPK10;MAPK8; MAPK9 [Macrophage:cytosol] -> BID [Macrophage:cytosol]
233. MAPK10;MAPK8; MAPK9 [Macrophage:cytosol] -> BMF [Macrophage:mitochondria]
234. MAPK10;MAPK8; MAPK9 [Macrophage:cytosol] -> BCL2 [Macrophage:mitochondria]
235. MAPK10;MAPK8; MAPK9 [Macrophage:cytosol] -> BCL2L11 [Macrophage:mitochondria]
236. MAPK10;MAPK8; MAPK9 [Macrophage:cytosol] -> ATF2 [Macrophage:cytosol]
237. MAPK10;MAPK8; MAPK9 [Macrophage:cytosol] -> BCL2L1 [Macrophage:mitochondria]
238. JUN [Macrophage:nucleus] -> TNF [Macrophage:extracellular]
239. JUN [Macrophage:nucleus] -> Cell proliferation [Macrophage:cytosol]
240. JUN [Macrophage:nucleus] -> ATF2 [Macrophage:cytosol]
241. BMF [Macrophage:mitochondria] -> Apoptosis [Macrophage:cytosol]
242. BCL2L11 [Macrophage:mitochondria] -> Apoptosis [Macrophage:cytosol]
243. BCL2L1 [Macrophage:mitochondria] -> Apoptosis [Macrophage:cytosol]
244. MAP2K7 [Macrophage:cytosol] -> MAPK10;MAPK8; MAPK9 [Macrophage:cytosol]
245. TRAF1 [Macrophage:cytosol] -> CHUK;IKBKB [Macrophage:cytosol]
246. SMURF2 [Macrophage:cytosol] -> TNFRSF1B [Macrophage:membrane]
247. MAP3K14 [Macrophage:nucleus] -> CHUK [Macrophage:nucleus]
248. MAP3K14 [Macrophage:nucleus] -> CHUK;IKBKB [Macrophage:cytosol]
249. MAP3K14 [Macrophage:nucleus] -> RELA;REL;NFKB1; RELB;NFKB2 [Macrophage:nucleus]
250. CHUK [Macrophage:nucleus] -> RELA;REL;NFKB1; RELB;NFKB2 [Macrophage:nucleus]
251. CHUK [Macrophage:nucleus] -> H3F3A;H3F3B; HIST3H3 [Macrophage:nucleus]
252. CHUK [Macrophage:nucleus] -> CREBBP [Macrophage:nucleus]
253. PIK3CA;PIK3CB; PIK3CD [Macrophage:cytosol] -> PtdIns(3,4,5)P3 [Macrophage:cytosol]
254. PtdIns(3,4,5)P3 [Macrophage:cytosol] -> DGKA [Macrophage:cytosol]
255. PtdIns(3,4,5)P3 [Macrophage:cytosol] -> PRKCZ [Macrophage:nucleus]
256. PtdIns(3,4,5)P3 [Macrophage:cytosol] -> PRKCD [Macrophage:cytosol]
257. PtdIns(3,4,5)P3 [Macrophage:cytosol] -> AKT1;AKT2; AKT3 [Macrophage:cytosol]
258. PtdIns(3,4,5)P3 [Macrophage:cytosol] -> PDPK1 [Macrophage:cytosol]
259. AKT1;AKT2; AKT3 [Macrophage:cytosol] -> GSK3B [Macrophage:cytosol]
260. AKT1;AKT2; AKT3 [Macrophage:cytosol] -> BAD [Macrophage:cytosol]
261. AKT1;AKT2; AKT3 [Macrophage:cytosol] -> AKT signaling [Macrophage:cytosol]
262. AKT1;AKT2; AKT3 [Macrophage:cytosol] -> Endothelial cell migration [Macrophage:cytosol]
263. AKT1;AKT2; AKT3 [Macrophage:cytosol] -> CHUK;IKBKB [Macrophage:cytosol]
264. AKT1;AKT2; AKT3 [Macrophage:cytosol] -> RELA;REL;NFKB1; RELB;NFKB2 [Macrophage:nucleus]
265. GSK3B [Macrophage:cytosol] -> AKT signaling [Macrophage:cytosol]
266. BAD [Macrophage:cytosol] -> BCL2 [Macrophage:mitochondria]
267. Endothelial cell migration [Macrophage:cytosol] -> Angiogenesis [Macrophage:cytosol]
268. PDPK1 [Macrophage:cytosol] -> CHUK;IKBKB [Macrophage:cytosol]
269. PDPK1 [Macrophage:cytosol] -> RPS6KB1 [Macrophage:cytosol]
270. PDPK1 [Macrophage:cytosol] -> AKT1;AKT2; AKT3 [Macrophage:cytosol]
271. RPS6KB1 [Macrophage:cytosol] -> AKT signaling [Macrophage:cytosol]
272. RPS6KB1 [Macrophage:cytosol] -> MTOR [Macrophage:cytosol]
273. MTOR [Macrophage:cytosol] -> AKT signaling [Macrophage:cytosol]
274. JAK3 [Macrophage:cytosol] -> JAK1 [Macrophage:cytosol]
275. JAK3 [Macrophage:cytosol] -> IRS2 [Macrophage:cytosol]
276. JAK3 [Macrophage:cytosol] -> IRS1 [Macrophage:cytosol]
277. IRS2 [Macrophage:cytosol] -> PIK3R2;PIK3R1; PIK3R3 [Macrophage:cytosol]
278. IRS2 [Macrophage:cytosol] -> GRB2 [Macrophage:cytosol]
279. GRB2 [Macrophage:cytosol] -> SOS1;SOS2 [Macrophage:cytosol]
280. SOS1;SOS2 [Macrophage:cytosol] -> HRAS [Macrophage:cytosol]
281. HRAS [Macrophage:cytosol] -> RAF1 [Macrophage:cytosol]
282. RAF1 [Macrophage:cytosol] -> MAP2K2 [Macrophage:cytosol]
283. RAF1 [Macrophage:cytosol] -> MAP2K1 [Macrophage:cytosol]
284. MAP2K2 [Macrophage:cytosol] -> MAPK1;MAPK3 [Macrophage:cytosol]
285. MAP2K1 [Macrophage:cytosol] -> MAPK1;MAPK3 [Macrophage:cytosol]
286. IRS1 [Macrophage:cytosol] -> GRB2 [Macrophage:cytosol]
287. IRS1 [Macrophage:cytosol] -> PIK3R2;PIK3R1; PIK3R3 [Macrophage:cytosol]
288. SHC1 [Macrophage:cytosol] -> INPP5D [Macrophage:cytosol]
289. SHC1 [Macrophage:cytosol] -> GRB2 [Macrophage:cytosol]
290. INPP5D [Macrophage:cytosol] -> Cell proliferation [Macrophage:cytosol]
291. PTMs(phosphorylation and acetylation) in TNF-alpha-induced NF-kB signaling [Macrophage:extracellular] -> PIK3CA;PIK3CB; PIK3CD [Macrophage:cytosol]
292. Autophosphorylation [Macrophage:extracellular] -> KDR [Macrophage:membrane]
293. PTMs in BAFF-induced non-canonical NF-kB signaling [Macrophage:membrane] -> MAP3K14 [Macrophage:nucleus]
294. BAG4 [Macrophage:cytosol] -> TNFRSF1A [Macrophage:membrane]
295. ERAP1 [Macrophage:cytosol] -> TNFRSF1A [Macrophage:membrane]
296. BRE [Macrophage:cytosol] -> TNFRSF1A [Macrophage:membrane]
297. ZFP91 [Macrophage:cytosol] -> MAP3K14 [Macrophage:cytosol]
298. SOCS5 [Macrophage:cytosol] -> IL2RG;IL4R [Macrophage:membrane]
299. vCyclin (HHV8) [Macrophage:cytosol] -> CDK6 [Macrophage:cytosol]
300. CDK6 [Macrophage:cytosol] -> RELA;REL;NFKB1; RELB;NFKB2 [Macrophage:nucleus]
301. CSNK2A1 [Macrophage:cytosol] -> CHUK;IKBKB [Macrophage:cytosol]
302. CSNK2A1 [Macrophage:cytosol] -> RELA;REL;NFKB1; RELB;NFKB2 [Macrophage:nucleus]
303. CSNK2A1 [Macrophage:cytosol] -> NFKBIA [Macrophage:cytosol]
304. PTMs(phosphorylation) in TNF-alpha-induced NF-kB signaling [Macrophage:cytosol] -> PRKACA [Macrophage:cytosol]
305. PTMs(phosphorylation) in TNF-alpha-induced NF-kB signaling [Macrophage:cytosol] -> RELA;REL;NFKB1; RELB;NFKB2 [Macrophage:nucleus]
306. PTMs(phosphorylation and acetylation) in TNF-alpha-induced NF-kB signaling [Macrophage:cytosol] -> RELA;REL;NFKB1; RELB;NFKB2 [Macrophage:nucleus]
307. PTMs(phosphorylation and acetylation) in TNF-alpha-induced NF-kB signaling [Macrophage:cytosol] -> 1,2-Diacyglycerol [Macrophage:cytosol]
308. BTRC;CUL1; FBXW11;FBXW7; RBX1;SKP1;SKP2 [Macrophage:cytosol] -> UBB;UBC [Macrophage:cytosol]
309. BTRC;CUL1; FBXW11;FBXW7; RBX1;SKP1;SKP2 [Macrophage:cytosol] -> RELA;REL;NFKB1; RELB;NFKB2 [Macrophage:nucleus]
310. BTRC;CUL1; FBXW11;FBXW7; RBX1;SKP1;SKP2 [Macrophage:cytosol] -> NFKBIA [Macrophage:cytosol]
311. PRKCD [Macrophage:nucleus] -> RELA;REL;NFKB1; RELB;NFKB2 [Macrophage:nucleus]
312. PtdIns(4,5)P2 [Macrophage:cytosol] -> PtdIns(3,4,5)P3 [Macrophage:cytosol]
313. PtdIns(4,5)P2 [Macrophage:cytosol] -> IP3 [Macrophage:cytosol]
314. PtdIns(4,5)P2 [Macrophage:cytosol] -> 1,2-Diacyglycerol [Macrophage:cytosol]
315. Ca('2+) [Macrophage:endoplasmic reticulum] -> Ca('2+) [Macrophage:cytosol]
316. UBE2V1 [Macrophage:cytosol] -> UBE2N [Macrophage:cytosol]
317. UBE2N [Macrophage:cytosol] -> UBB;UBC [Macrophage:cytosol]
318. UBE2N [Macrophage:cytosol] -> TRAF2 [Macrophage:cytosol]
319. Ceramides [Macrophage:cytosol] -> Sphingolipid metabolism [Macrophage:cytosol]
320. Sphingolipid metabolism [Macrophage:cytosol] -> Sphingosine [Macrophage:cytosol]
321. Sphingosine [Macrophage:cytosol] -> (2S,3R,4E)-Sphingosine 1-phosphate [Macrophage:cytosol]
322. AZI2 [Macrophage:cytosol] -> TBK1 [Macrophage:cytosol]
323. ADAM17 [Macrophage:extracellular] -> TNF [Macrophage:extracellular]
324. ADCY1;ADCY2;ADCY3; ADCY4;ADCY5;ADCY6; ADCY7;ADCY8;ADCY9 [Macrophage:cytosol] -> Cyclic AMP [Macrophage:cytosol]
325. ADCY1;ADCY2;ADCY3; ADCY4;ADCY5;ADCY6; ADCY7;ADCY8;ADCY9 [Macrophage:cytosol] -> Pyrophosphate [Macrophage:cytosol]
326. Cyclic AMP [Macrophage:cytosol] -> PRKAR1A;PRKAR1B; PRKAR2A;PRKAR2B [Macrophage:cytosol]
327. PRKAR1A;PRKAR1B; PRKAR2A;PRKAR2B [Macrophage:cytosol] -> PRKACA [Macrophage:cytosol]
328. UBE2D1 [Macrophage:cytosol] -> UBB;UBC [Macrophage:cytosol]
329. UBE2D3 [Macrophage:cytosol] -> UBB;UBC [Macrophage:cytosol]
330. PTMs(ubiquitinaition and phosphorilation) in TNF-alpha-induced NF-kB signaling [Macrophage:cytosol] -> RIPK1 [Macrophage:cytosol]
331. CFLAR [Macrophage:cytosol] -> FADD [Macrophage:cytosol]
332. CASP8AP2 [Macrophage:cytosol] -> FADD [Macrophage:cytosol]
333. CASP8AP2 [Macrophage:cytosol] -> CASP8 [Macrophage:cytosol]

Genes: IL4, IL2RG, IL4R, TNF, ADAM17, TNFRSF1A, KDR, TNFRSF1B, RAF1, PIN1, TAB2, TAB1, MAP3K7, CSNK1A1, IRS1, BTRC, CUL1, FBXW11, FBXW7, RBX1, SKP1, SKP2, UBB, UBC, UBE2N, MAP3K3, SHARPIN, RNF31, RBCK1, SPHK1, RELA, NFKB1, UBE2D1, UBE2D3, IRS2, UBE2V1, DAB2IP, MAP3K5, ATF2, BMX, JAK1, NFKB2, SMURF2, TRAF1, TRAF3, ZFP91, ITPR1, ITPR2, ITPR3, BCL2, BAX, BMF, BCL2L1, BCL2L11, STAT6, REL, RELB, CREBBP, H3-3A, H3-3B, H3-4, EP300, PRKCZ, RPS6KA5, CHUK, PRKCD, ELK1, NFKBIA, NFKBIB, NFKBIE, GATA3, CASP3, JUN, MAP3K14, JAK3, SHC1, PIK3R2, PIK3R1, PIK3R3, MAP2K1, MAP2K2, AKT1, AKT2, AKT3, PDPK1, PIK3CA, PIK3CB, PIK3CD, SOCS1, IKBKB, BAD, FES, INPP5D, FCER2, CCL11, IGHE, IGHG1, RPS6KB1, SOCS5, IGHG4, GSK3B, MTOR, ERAP1, APAF1, CASP9, BABAM2, CYCS, HTRA2, DIABLO, CASP10, CASP8, MAPK1, MAPK3, BID, CASP2, CASP7, CASP6, FADD, CASP8AP2, MAP4K2, MAP3K1, BIRC2, RPS6KA1, IKBKG, MAPK10, MAPK8, MAPK9, MAP2K4, MAP2K7, XIAP, BIRC3, CRADD, RIPK1, BAG4, TRADD, GRB2, TRAF2, CFLAR, PRKACA, PRKCA, DGKA, SOS1, SOS2, PRKCI, PLCG2, SQSTM1, SRC, MAPK14, MAPK11, MAPK13, MAPK12, PRKCE, HRAS, AZI2, TBK1, ADCY1, ADCY2, ADCY3, ADCY4, ADCY5, ADCY6, ADCY7, ADCY8, ADCY9, CDK6, CSNK2A1, PRKAR1A, PRKAR1B, PRKAR2A, PRKAR2B, PIM1

Small molecules and drugs: *vCyclin (HHV8), *(2S,3R,4E)-Sphingosine 1-phosphate, *Sphingosine, *Ceramides, *Ca('2+), *PtdIns(3,4,5)P3, *PtdIns(4,5)P2, *1,2-Diacyglycerol, *Phosphatidic acid, *IP3, *Cyclic AMP, *Pyrophosphate

Outcomes and processes: **PTMs(phosphorylation and acetylation) in TNF-alpha-induced NF-kB signaling, **Autophosphorylation, **PTMs in BAFF-induced non-canonical NF-kB signaling, **Regulation of Apoptosis by Mithochondrial Proteins, **Anti-Apoptosis, **Sphingolipid metabolism, **TNF-alpha-induced Caspase-8 signaling, **Endothelial cell migration, **Angiogenesis, **Inflammatory response, **Regulation of apoptosis, **Apoptosis, **Immune response, **Gene expression, **Caspase cascade, **Cell death, **Cell growth, **Cell survival, **AKT signaling, **Cell proliferation, **Ceramides signaling pathway, **PTMs(phosphorylation) in TNF-alpha-induced NF-kB signaling, **PTMs(ubiquitinaition and phosphorilation) in TNF-alpha-induced NF-kB signaling, **PTMs(ubiquitinaition and phosphorylation) in TNF-alpha-induced NF-kB signaling